Trex1 (three prime repair exonuclease 1)
Mus musculus, PhosphoSitePlus regulatory sites

Protein type: Cell cycle regulation; DNA repair, damage; DNA-binding; Deoxyribonuclease; EC 3.1.11.2
UniProt: Q91XB0

Modified sites with a known effect (2):
- S78 phosphorylation: IAPGKACsPGASEIT | domain RNase_T | process: transcription, altered | protein binding: RPN1 (disrupted) | PMID 28297665
- S261 phosphorylation: PLATANGsPSNGRSR | process: transcription, altered | protein binding: RPN1 (disrupted) | PMID 28297665
